A KEGG ortholog group

[Pathways]
- Adherens junction (map04520)

[Diseases]
- Cerebral cavernous malformation (H00534)

[Functional classification]
- KEGG Orthology (KO) > Brite Hierarchies > Protein families: signaling and cellular processes > Exosome
- Exosome > Exosomal proteins > Exosomal proteins of other body fluids (saliva and urine)

Name of this ortholog: programmed cell death protein 10
KEGG ortholog K18269
Symbol: PDCD10, CCM3

[Genes in model organisms]
- Homo sapiens (human): PDCD10
- Mus musculus (house mouse): Pdcd10
- Drosophila melanogaster (fruit fly): Ccm3
- Caenorhabditis elegans (nematode): ccm-3
- Rattus norvegicus (rat): Pdcd10
- Danio rerio (zebrafish): pdcd10a, pdcd10b

[References]
- Fidalgo M et al. CCM3/PDCD10 stabilizes GCKIII proteins to promote Golgi assembly and cell orientation. J Cell Sci 123:1274-84 (2010) doi:10.1242/jcs.061341
